Curated chemical-gene interactions, Comparative Toxicogenomics Database
Organism: Homo sapiens

The compound results in increased expression of mRNA:
- ALPL, BGLAP, SPP1 (PMID 12016462)

The compound analog results in increased activity of protein mutant form:
- VDR (PMID 16059639)

Interactions in context:
- the compound analog promotes the reaction [VDR protein mutant form binds to MED1 protein] (PMID 16059639)
- the compound analog promotes the reaction [VDR protein mutant form binds to NCOA2 protein] (PMID 16059639)

Effects on cell and tissue processes:
- the compound results in increased cell differentiation, in HL-60 Cells (PMID 2823715)
- the compound results in decreased cell population proliferation, in HL-60 Cells (PMID 2823715)
- the compound results in increased positive regulation of bone mineralization, in Fetus, Osteoblasts, Cells, Cultured (PMID 12016462)
- Ketoconazole promotes the reaction [the compound results in increased positive regulation of bone mineralization], in Fetus, Osteoblasts, Cells, Cultured (PMID 12016462)
- [Ketoconazole results in decreased vitamin D3 metabolic process] which results in decreased metabolism of the compound, in Fetus, Osteoblasts, Cells, Cultured (PMID 12016462)

Compound: 26,26,26,27,27,27-hexafluoro-1,25-dihydroxyvitamin D3 (MeSH C040488)
